Organism: Formosania lacustris (Oriental stream loach) (Crossostoma lacustre)

Member: Cytochrome c oxidase subunit 1, gene mt-co1, UniProt P34188, EC 7.1.1.9
  4 Fe(II)-[cytochrome c] + O2 + 8 H(+)(in) => 4 Fe(III)-[cytochrome c] + 2 H2O + 4 H(+)(out) [RHEA:11436]
  Cofactors: heme, Cu cation
  Location: Mitochondrion inner membrane; Multi-pass membrane protein
  Evidence for the pathway: by similarity

Pathway: oxidative phosphorylation (energy metabolism) in Formosania lacustris (Oriental stream loach) (Crossostoma lacustre).
